MNXR200711: reaction in the MetaNetX namespace

Reaction: H(+) (MNXM1) [side 1] + ADP (MNXM40333) [side 1] + a double stranded DNA (MNXM732077) [side 1] + phosphate (MNXM9) [side 1] = ATP (MNXM3) [side 1] + a double stranded DNA (MNXM732077) [side 2] + H2O (WATER) [side 1]
Mass and charge balanced. Transport between compartments.

The same reaction in each source database:
- MetaCyc TRANS-RXN-491: a double stranded DNA [outside] + ATP [inside] + H2O [inside] => a double stranded DNA [inside] + ADP [inside] + phosphate [inside] + H+ [inside]
